domoic acid
Siganus canaliculatus, Comparative Toxicogenomics Database, MeSH C012301

Domoic acid results in increased expression of mRNA:
- CYP1A (PMID 18214893)
